References for The Type A Influenza Virus Matrix-2 Channel (M2-C) Family (TC 1.A.19)

Acharya, R., V. Carnevale, G. Fiorin, B.G. Levine, A.L. Polishchuk, V. Balannik, I. Samish, R.A. Lamb, L.H. Pinto, W.F. DeGrado, and M.L. Klein. (2010). Structure and mechanism of proton transport through the transmembrane tetrameric M2 protein bundle of the influenza A virus. Proc. Natl. Acad. Sci. USA 107: 15075-15080.
Andreas, L.B., M. Reese, M.T. Eddy, V. Gelev, Q.Z. Ni, E.A. Miller, L. Emsley, G. Pintacuda, J.J. Chou, and R.G. Griffin. (2015). Structure and Mechanism of the Influenza A M218-60 Dimer of Dimers. J. Am. Chem. Soc. 137: 14877-14886.
Balannik, V., V. Carnevale, G. Fiorin, B.G. Levine, R.A. Lamb, M.L. Klein, W.F. Degrado, and L.H. Pinto. (2010). Functional studies and modeling of pore-lining residue mutants of the influenza a virus M2 ion channel. Biochemistry 49: 696-708.
Cady, S.D., C. Goodman, C.D. Tatko, W.F. DeGrado, and M. Hong. (2007). Determining the orientation of uniaxially rotating membrane proteins using unoriented samples: a 2H, 13C, and 15N solid-state NMR investigation of the dynamics and orientation of a transmembrane helical bundle. J. Am. Chem. Soc. 129: 5719-5729.
Cristian, L., J.D. Lear, and W.F. DeGrado. (2003). Use of thiol-disulfide equilibria to measure the energetics of assembly of transmembrane helices in phospholipid bilayers. Proc. Natl. Acad. Sci. USA 100: 14772-14777.
Duong-Ly, K.C., V. Nanda, W.F. Degrado, and K.P. Howard. (2005). The conformation of the pore region of the M2 proton channel depends on lipid bilayer environment. Protein Sci. 14: 856-861.
Elkins, M.R., J.K. Williams, M.D. Gelenter, P. Dai, B. Kwon, I.V. Sergeyev, B.L. Pentelute, and M. Hong. (2017). Cholesterol-binding site of the influenza M2 protein in lipid bilayers from solid-state NMR. Proc. Natl. Acad. Sci. USA 114: 12946-12951.
Fischer, W.B. and H.J. Hsu. (2011). Viral channel forming proteins - modeling the target. Biochim. Biophys. Acta. 1808: 561-571.
Fischer, W.B. and M.S. Sansom. (2002). Viral ion channels: structure and function. Biochim. Biophys. Acta 1561: 27-45.
Fischer, W.B., M. Pitkeathly, B.A. Wallace, L.R. Forrest, G.R. Smith, and M.S.P. Sansom. (2000). Transmembrane peptide NB of influenza B: a simulation, structure and conductance study. Biochemistry 41: 12708-12716.
Fischer, W.B., Y.T. Wang, C. Schindler, and C.P. Chen. (2012). Mechanism of function of viral channel proteins and implications for drug development. Int Rev Cell Mol Biol 294: 259-321.
Georgiou, K., A. Konstantinidi, J. Hutterer, K. Freudenberger, F. Kolarov, G. Lambrinidis, I. Stylianakis, M. Stampelou, G. Gauglitz, and A. Kolocouris. (2023). Accurate calculation of affinity changes to the close state of influenza A M2 transmembrane domain in response to subtle structural changes of adamantyl amines using free energy perturbation methods in different lipid bilayers. Biochim. Biophys. Acta. Biomembr 1866: 184258. [Epub: Ahead of Print]
Homeyer, N., H. Ioannidis, F. Kolarov, G. Gauglitz, C. Zikos, A. Kolocouris, and H. Gohlke. (2015). Interpreting thermodynamic profiles of aminoadamantane compounds inhibiting the M2 proton channel of influenza A by free energy calculations. J Chem Inf Model. [Epub: Ahead of Print]
Hong M. and DeGrado WF. (2012). Structural basis for proton conduction and inhibition by the influenza M2 protein. Protein Sci. 21(11):1620-33.
Ivanovic, T., R. Rozendaal, D.L. Floyd, M. Popovic, A.M. van Oijen, and S.C. Harrison. (2012). Kinetics of proton transport into influenza virions by the viral m2 channel. PLoS One 7: e31566.
Jing, X., C. Ma, Y. Ohigashi, F.A. Oliveira, T.S. Jardetzky, L.H. Pinto, and R.A. Lamb. (2008). Functional studies indicate amantadine binds to the pore of the influenza A virus M2 proton-selective ion channel. Proc. Natl. Acad. Sci. USA 105: 10967-10972.
Kalita, M.M. and W.B. Fischer. (2017). Decoupled side chain and backbone dynamics for proton translocation - M2 of influenza A. J Mol Model 23: 212.
Kim, G., H.E. Raymond, A.L. Herneisen, A. Wong-Rolle, and K.P. Howard. (2019). The distal cytoplasmic tail of the influenza A M2 protein dynamically extends from the membrane. Biochim. Biophys. Acta. Biomembr 1861: 1421-1427.
Kordyukova, L.V., P.V. Konarev, N.V. Fedorova, E.V. Shtykova, A.L. Ksenofontov, N.A. Loshkarev, L.A. Dadinova, T.A. Timofeeva, S.S. Abramchuk, A.V. Moiseenko, L.A. Baratova, D.I. Svergun, and O.V. Batishchev. (2021). The Cytoplasmic Tail of Influenza A Virus Hemagglutinin and Membrane Lipid Composition Change the Mode of M1 Protein Association with the Lipid Bilayer. Membranes (Basel) 11:.
Kukol, A., P.D. Adams, L.M. Rice, A.T. Brunger, and I.T. Arkin. (1999). Experimentally based orientational refinement of membrane protein models: a structure for the influenza A M2 H+ channel. J. Mol. Biol. 286: 951-962.
Kumar, U., P. Goyal, Z.K. Madni, K. Kamble, V. Gaur, M.S. Rajala, and D.M. Salunke. (2023). A structure and knowledge-based combinatorial approach to engineering universal scFv antibodies against influenza M2 protein. J Biomed Sci 30: 56.
Leiding, T., J. Wang, J. Martinsson, W.F. DeGrado, and S.P. Arsköld. (2010). Proton and cation transport activity of the M2 proton channel from influenza A virus. Proc. Natl. Acad. Sci. USA 107: 15409-15414.
Liang, R., J.M. Swanson, J.J. Madsen, M. Hong, W.F. DeGrado, and G.A. Voth. (2016). Acid activation mechanism of the influenza A M2 proton channel. Proc. Natl. Acad. Sci. USA. [Epub: Ahead of Print]
Liao, S.Y., Y. Yang, D. Tietze, and M. Hong. (2015). The influenza m2 cytoplasmic tail changes the proton-exchange equilibria and the backbone conformation of the transmembrane histidine residue to facilitate proton conduction. J. Am. Chem. Soc. 137: 6067-6077.
Ma, C., A.L. Polishchuk, Y. Ohigashi, A.L. Stouffer, A. Schön, E. Magavern, X. Jing, J.D. Lear, E. Freire, R.A. Lamb, W.F. DeGrado, and L.H. Pinto. (2009). Identification of the functional core of the influenza A virus A/M2 proton-selective ion channel. Proc. Natl. Acad. Sci. USA 106: 12283-12288.
Mandala, V.S., M.D. Gelenter, and M. Hong. (2018). Transport-Relevant Protein Conformational Dynamics and Water Dynamics on Multiple Time Scales in an Archetypal Proton Channel: Insights from Solid-State NMR. J. Am. Chem. Soc. 140: 1514-1524.
Moffat, J.C., V. Vijayvergiya, P.F. Gao, T.A. Cross, D.J. Woodbury, and D.D. Busath. (2008). Proton transport through influenza A virus M2 protein reconstituted in vesicles. Biophys. J. 94: 434-445.
Mould, J.A., H. Li, C.S. Dudlak, J.D. Lear, A. Pekosz, R.A. Lamb, and L.H. Pinto. (2000). Mechanism for proton conduction of the M2 ion channel of influenza A virus. J. Biol. Chem. 275: 8592-8599.
Mould, J.A., J.E. Drury, S.M. Frings, U.B. Kaupp, A. Pekosz, R.A. Lamb, and L.H. Pinto. (2000). Permeation and activation of the M2 ion channel of influenza A virus. J. Biol. Chem. 75: 31038-31050.
Musharrafieh, R., P. Lagarias, C. Ma, G. Tan, A. Kolocouris, and J. Wang. (2019). The L46P mutant confers a novel allosteric mechanism of resistance towards the influenza A virus M2 S31N proton channel blockers. Mol Pharmacol. [Epub: Ahead of Print]
Paschke, R.R., S. Mohr, S. Lange, A. Lange, and J. Kozuch. (2023). In Situ Spectroscopic Detection of Large-Scale Reorientations of Transmembrane Helices During Influenza A M2 Channel Opening. Angew Chem Int Ed Engl e202309069. [Epub: Ahead of Print]
Pielak, R.M. and J.J. Chou. (2010). Flu channel drug resistance: a tale of two sites. Protein Cell 1: 246-258.
Pinto, L.H., G.R. Dieckmann, C.S. Gandhi, C.G. Papworth, J. Braman, M.A. Shaughnessy. J.D. Lear, R.A. Lamb, and W.F. DeGrado. (1997). A functionally defined model for the M2 proton channel of influenza A virus suggests a mechanism for its ion selectivity. Proc. Natl. Acad. Sci. USA 94: 11301-11306.
Schnell, J.R., and J.J. Chou (2008). Structure and mechanism of the M2 proton channel of influenza A virus. Nature 451: 591-5.
Schroeder, C., H. Heider, E. Möncke-Buchner, and T.I. Lin. (2005). The influenza virus ion channel and maturation cofactor M2 is a cholesterol-binding protein. Eur Biophys. J. 34: 52-66.
Stouffer, A.L., R. Acharya, D. Salom, A.S. Levine, L. Di Costanzo, C.S. Soto, V. Tereshko, V. Nanda, S. Stayrook, and W.F. DeGrado (2008). Structural basis for the function and inhibition of an influenza virus proton channel. Nature 451: 596-9.
Tang, Y., F. Zaitseva, R.A. Lamb, and L.H. Pinto. (2002). The gate of the influenza virus M2 proton channel is formed by a single tryptophan residue. J. Biol. Chem. 277: 39880-39886.
Thomaston, J.L., M. Alfonso-Prieto, R.A. Woldeyes, J.S. Fraser, M.L. Klein, G. Fiorin, and W.F. DeGrado. (2015). High-resolution structures of the M2 channel from influenza A virus reveal dynamic pathways for proton stabilization and transduction. Proc. Natl. Acad. Sci. USA 112: 14260-14265.
Thomaston, J.L., N.F. Polizzi, A. Konstantinidi, J. Wang, A. Kolocouris, and W.F. DeGrado. (2018). Inhibitors of the M2 Proton Channel Engage and Disrupt Transmembrane Networks of Hydrogen-Bonded Waters. J. Am. Chem. Soc. [Epub: Ahead of Print]
Tian, C. K. Tobler, R.A. Lamb, L.H. Pinto, and T.A. Cross. (2002). Expression and initial structural insights from solid-stage NMR of the M2 proton channel from influenza A virus. Biochemistry 41: 11294-11300.
Torabifard, H., A. Panahi, and C.L. Brooks, 3rd. (2020). M2 amphipathic helices facilitate pH-dependent conformational transition in influenza A virus. Proc. Natl. Acad. Sci. USA 117: 3583-3591.
Townsend, J.A., H.M. Sanders, A.D. Rolland, C.K. Park, N.C. Horton, J.S. Prell, J. Wang, and M.T. Marty. (2021). Influenza AM2 Channel Oligomerization Is Sensitive to Its Chemical Environment. Anal Chem 93: 16273-16281.
Vorobjev, Y.N. (2020). [Design of an Efficient Inhibitor for the Influenza A Virus M2 Ion Channel]. Mol Biol (Mosk) 54: 321-332.
Wang, R., Y. Zhu, X. Lin, C. Ren, J. Zhao, F. Wang, X. Gao, R. Xiao, L. Zhao, H. Chen, M. Jin, W. Ma, and H. Zhou. (2019). Influenza M2 protein regulates MAVS-mediated signaling pathway through interacting with MAVS and increasing ROS production. Autophagy 1-19. [Epub: Ahead of Print]
Wang, T., S.D. Cady, and M. Hong. (2012). NMR determination of protein partitioning into membrane domains with different curvatures and application to the influenza m2 Peptide. Biophys. J. 102: 787-794.
Wang, Y., S.H. Park, Y. Tian, and S.J. Opella. (2013). Impact of histidine residues on the transmembrane helices of viroporins. Mol. Membr. Biol. 30: 360-369.
Witter, R., F. Nozirov, U. Sternberg, T.A. Cross, A.S. Ulrich, and R. Fu. (2008). Solid-state 19F NMR spectroscopy reveals that Trp41 participates in the gating mechanism of the M2 proton channel of influenza A virus. J. Am. Chem. Soc. 130: 918-924.
Wright, A.K., J. Paulino, and T.A. Cross. (2022). Emulating Membrane Protein Environments─How Much Lipid Is Required for a Native Structure: Influenza S31N M2. J. Am. Chem. Soc. 144: 2137-2148.